CCR7: innate immunity interactions
Curated in InnateDB. Organism: Homo sapiens.

- CCL19 interacts with CCR7 (physical association). biochemical, PMID 9507024; biophysical, PMID 9153236; saturation binding, lymphocyte, chronic myeloid leukemia cell line, PMID 9153236
- CCL21 interacts with CCR7 (physical association). experimental interaction detection, PMID 10488147; biochemical, PMID 9507024; competition binding, PMID 9507024; solution state nmr, PMID 22221265
- Complex of 3 interactors (physical association; CCL22 dna). competition binding, PMID 15546958